Sodium hexafluorosilicate
KEGG compound C19040

[Properties]
* Formula: Na2SiF6
* Exact mass: 187.9469
* Mol weight: 188.06

[Classification]
* Pesticides > Obsolete pesticides > Insecticides > Others

[Cross-references]
* CAS: 16893-85-9
* PubChem: 124489712
